Pathway: tricarboxylic acid cycle
Organism: Corynebacterium efficiens (strain DSM 44549 / YS-314 / AJ 12310 / JCM 11189 / NBRC 100395)

Class: Carbohydrate metabolism

Sub-pathway: (S)-malate from fumarate
Step 1 of 1: Fumarate hydratase class II, gene fumC (CE1071), UniProt Q8FQP8, EC 4.2.1.2
  (S)-malate = fumarate + H2O [RHEA:12460]
  Location: Cytoplasm
  Function: Involved in the TCA cycle. Catalyzes the stereospecific interconversion of fumarate to L-malate.
  Evidence for the pathway: by sequence model

Sub-pathway: oxaloacetate from (S)-malate (quinone route)
Step 1 of 1: Probable malate:quinone oxidoreductase, gene mqo (CE1894), UniProt Q8FP91, EC 1.1.5.4
  (S)-malate + a quinone = a quinol + oxaloacetate [RHEA:46012]
  Cofactors: FAD

Sub-pathway: isocitrate from oxaloacetate
Step 2 of 2: Aconitate hydratase A, gene acn (CE1661), UniProt Q8FTA8, EC 4.2.1.3, 4.2.1.99
  citrate = D-threo-isocitrate [RHEA:10336]
  (2S,3R)-3-hydroxybutane-1,2,3-tricarboxylate = 2-methyl-cis-aconitate + H2O [RHEA:17941]
  Cofactors: [4Fe-4S] cluster
  Evidence for the pathway: by similarity
